Organism: Homo sapiens

Receptors in cell-cell communication lists:
1. CRABP2+RARA: listed by OmniPath ligrecextra
2. CRABP2+RARA+RXRA: listed by OmniPath ligrecextra
3. CRABP2+RARB: listed by OmniPath ligrecextra
4. CRABP2+RARB+RXRB: listed by OmniPath ligrecextra
5. CRABP2+RARG: listed by OmniPath ligrecextra
6. CRABP2+RARG+RXRG: listed by OmniPath ligrecextra
7. CRABP2+RXRA: listed by OmniPath ligrecextra
8. CRABP2+RXRB: listed by OmniPath ligrecextra
9. CRABP2+RXRG: listed by OmniPath ligrecextra
10. RORB (Nuclear receptor ROR-beta): listed by OmniPath ligrecextra

Ligand: ALDH1A3
Protein name: Retinaldehyde dehydrogenase 3